Organism: Rhodopseudomonas palustris (strain HaA2)

Sub-pathway: L-glutamate 5-semialdehyde from L-glutamate
Step 1 of 2: Glutamate 5-kinase, gene proB (RPB_0252), UniProt Q2J3J7, EC 2.7.2.11
  L-glutamate + ATP = L-glutamyl 5-phosphate + ADP [RHEA:14877]
  Location: Cytoplasm
  Evidence for the pathway: by sequence model
Step 2 of 2: Gamma-glutamyl phosphate reductase, gene proA (RPB_0253), UniProt Q2J3J6, EC 1.2.1.41
  L-glutamate 5-semialdehyde + phosphate + NADP(+) = L-glutamyl 5-phosphate + NADPH + H(+) [RHEA:19541]
  Location: Cytoplasm
  Evidence for the pathway: by sequence model

Pathway: L-proline biosynthesis (amino-acid biosynthesis) in Rhodopseudomonas palustris (strain HaA2).
